Relations of Homo sapiens DNAH10OS in Comparative Toxicogenomics Database, through Pathway Commons

DNAH10OS is affected by benzo[a]pyrene [PMID 32234424]; sodium arsenite [PMID 34032870].